Kir4.1-beta-dystroglycan complex
Rattus norvegicus, CORUM

The authors describe that interactions between the DGC, Kir4.1, and AQP4 may influence the efficiency of the glial (K+)o buffering function.

Functions: cation transmembrane transporter activity; cation transport; ion channel activity; plasma membrane
Cell line: retinal Mueller cells
Purification: coimmunoprecipitation; cross-linking studies
Reference: PMID 16206160

Subunits (2):
- Dag1 (dystroglycan 1): Dystroglycan 1
- Kcnj10 (potassium inwardly-rectifying channel, subfamily J, member 10): ATP-sensitive inward rectifier potassium channel 10
